Organism: Pseudomonas syringae pv. syringae

Member: Indoleacetamide hydrolase, gene iaaH, UniProt P52831, EC 3.5.1.-
  Function: Hydrolyzes indole-3-acetamide (IAM) into indole-3-acetic acid (IAA).

Pathway: auxin biosynthesis (plant hormone metabolism) in Pseudomonas syringae pv. syringae.
